EC 1.1.1.294: chlorophyll(ide) b reductase (BRENDA)
Reaction: 71-hydroxychlorophyllide a + NAD(P)+ = chlorophyllide b + NAD(P)H + H+
Class: Oxidoreductases > Acting on the CH-OH group of donors > With NAD+ or NADP+ as acceptor
Synonyms: BoNYC1, CBR, Chl b reductase, chlorophyll b reductase, chlorophyll(ide) b reductase, LpNYC1, More, NOL, NON-YELLOW COLORING 1, NON-YELLOW COLORING1, NYC-like, NYC1, NYC1-LIKE
BRENDA pathways: chlorophyll metabolism
KEGG pathways: Biosynthesis of secondary metabolites; Porphyrin metabolism
MetaCyc pathways: chlorophyll cycle

Scheumann, V.; Schoch, S.; Rudiger, W. Chlorophyll b reduction during senescence of barley seedlings (1999), Planta, 209, 364-370.
Organisms: Hordeum vulgare
Protein: L. cv. Steffi
Natural substrates and products: chlorophyll b reduction is considered to be an early and obligatory step of chlorophyll b breakdown
Substrates and products: Zn-pheophorbide b + NADPH + H+ -> ?
Localisation: gerontoplast (membrane); plastid (the bulk of activity (83%) is found in the thylakoids and only traces (5%) in the envelope fraction)
Source tissue: leaf (a pronounced maximum of Chl b reductase activity at day 2 of senescence); seedling
Names used: chlorophyll(ide) b reductase

Vezitskii, A.Y.; Lezhneva, L.A.; Scherbakov, R.A.; Rassadina, V.V.; Averina, N.G. Activity of chlorophyll synthetase and chlorophyll b reductase in the chlorophyll-deficient plastome mutant of sunflower (1999), Russ. J. Plant Physiol., 46, 502-506.
Organisms: Helianthus annuus
Protein: line 2-24, albina mutant and wild-type line 3629
Source tissue: cotyledon (of wild-type); leaf (of a light-grown chlorophyll-deficient mutant of Helianthus annuus)

Scheumann, V.; Ito, H.; Tanaka, A.; Schoch, S.; Rudiger, W. Substrate specificity of chlorophyll(ide) b reductase in etioplasts of barley (Hordeum vulgare L.) (1996), Eur. J. Biochem., 242, 163-170.
Organisms: Hordeum vulgare
Protein: L. cv. Steffi
Substrates and products: zinc (132R)-pheophorbide b + NADPH + H+ -> ? (zinc (132S)-pheophorbide b is a better substrate than zinc (132R)-pheophorbide b); zinc (132S)-pheophorbide b + NADPH + H+ -> ? (zinc (132S)-pheophorbide b is a better substrate than zinc (132R)-pheophorbide b)
Cofactors: NADH (reaction requires NADPH or NADH. NADH is less effective); NADPH (reaction requires NADPH or NADH. NADH is less effective)
Localisation: etioplast
Names used: Chl b reductase; chlorophyll b reductase; chlorophyll(ide) b reductase

Ruediger, W. Biosynthesis of chlorophyll b and the chlorophyll cycle (2002), Photosynth. Res., 74, 187-193.
Organisms: Hordeum vulgare
Names used: CBR; Chl b reductase

Kusaba, M.; Ito, H.; Morita, R.; Iida, S.; Sato, Y.; Fujimoto, M.; Kawasaki, S.; Tanaka, R.; Hirochika, H.; Nishimura, M.; Tanaka, A. Rice NON-YELLOW COLORING1 is involved in light-harvesting complex II and grana degradation during leaf senescence (2007), Plant Cell, 19, 1362-1375.
Organisms: Oryza sativa
Protein: NYC1 (Q5N800), NOL (Q84ST4) (NYC1 (Q5N800): NYC1; gene nyc1; NOL (Q84ST4): NOL; gene nol)
Natural substrates and products: 71-hydroxychlorophyllide a + NADP+ -> chlorophyllide b + NADPH + H+ (chlorophyll b is important for LHCP stability, and no pigment-bound LHCP is detected in chlorophyll b-deficient mutants); 71-hydroxychlorophyllide a + NADP+ -> chlorophyllide b + NADPH + H+ (the enzyme NYC1 is required for proper chloroplast degeneration, chlorophyll b is important for LHCP stability, and no pigment-bound LHCP is detected in chlorophyll b-deficient mutants)
Substrates and products: 71-hydroxychlorophyllide a + NADP+ -> chlorophyllide b + NADPH + H+
Localisation: chloroplast membrane (NYC1 is a transmembrane protein with three transmembrane domains)
Source tissue: leaf
Variants: the non-yellow coloring, nyc1, recessive mutant is a rice stay-green phenotype mutant due to a defect in chlorophyl degradation, in which chlorophyll degradation during senescence is impaired, the mutant NYC1 does not show chlorophyll b reductase activity, but NOL, i.e. NYC1-like, a protein closely related to NYC1 in rice, shows chlorophyll b reductase activity in vitro, phenotype, overview, a double mutant from a cross between nyc1-2 and a chlorophyll b-deficient mutant cao-2 does not show the stay-green senescence phenotype, overview
Cloning: gene nol, DNA and amino acid determination and anaylsis, phylogenetic tree, promoter analysis, semiquantitative RT-PCR expression analysis, overview; gene nyc1, DNA and amino acid determination and anaylsis, phylogenetic tree, promoter analysis, semiquantitative RT-PCR expression analysis, overview
Names used: chlorophyll b reductase; NYC belongs to the short-chain dehydrogenase/reductase family; NOL; NYC-like; NYC1

Horie, Y.; Ito, H.; Kusaba, M.; Tanaka, R.; Tanaka, A. Participation of chlorophyll b reductase in the initial step of the degradation of light-harvesting chlorophyll a/b-protein complexes in Arabidopsis (2009), J. Biol. Chem., 284, 17449-17456.
Organisms: Arabidopsis thaliana
Substrates and products: chlorophyll b + NADPH -> 7-hydroxymethyl chlorophyll a + NADP+ (when purified trimeric photosystem II is incubated with recombinant chlorophyll b reductase (NOL), conversion of chlorophyll b in photosystem II to 7-hydroxymethyl chlorophyll a. Chlorophyll b reductase catalyzes the initial step of photosystem II degradation)
Cofactors: NADPH
Inhibitors (-): chlorophyll b reductase decreases during senescence and finally disappears after 8-day-dark incubation
Variants: Arabidopsis nol/nyc1 double mutant, when the genes for chlorophyll b reductases NOL and NYC1 are disrupted, chlorophyll b and photosystem II are not degraded during senescence, whereas other pigment complexes completely disappear
Storage: 4°C, 24 hours
Cloning: coding region of chlorophyll b reductase (NOL) lacking its transit peptide amplified and cloned into pET-30a(+) at NspV and HindIII sites, expressed in Escherichia coli Rosetta DE3
Purification: by centrifugation, sonication, on a nickel column and by ultrafiltration
Names used: chlorophyll b reductase; NOL; NYC1

Sato, Y.; Morita, R.; Katsuma, S.; Nishimura, M.; Tanaka, A.; Kusaba, M. Two short-chain dehydrogenase/reductases, NON-YELLOW COLORING 1 and NYC1-LIKE, are required for chlorophyll b and light-harvesting complex II degradation during senescence in rice (2009), Plant J., 57, 120-131.
Organisms: Oryza sativa
Substrates and products: chlorophyll b + NADPH -> ? + NADP+
Localisation: plastid (NOL is localized on the stromal side of the thylakoid membrane despite the lack of a transmembrane domain. NOL and NYC1 interact physically in vitro, NOL and NYC1 are co-localized in the thylakoid membrane and act in the form of a complex as a chlorophyll b reductase)
Source tissue: leaf
Variants: nyc1 mutant, shows the stay-green phenotype. Nol mutant (lines G079-11B, C130-10H and G087-9H) shows a stay-green phenotype very similar to that of the nyc1 mutant, i.e. the degradation of chlorophyll b is severely inhibited and light-harvesting complex II is selectively retained during senescence, resulting in the retention of thylakoid grana even at a late stage of senescence. The nyc1 nol double mutant does not show prominent enhancement of inhibition of chlorophyll degradation
Cloning: fusion of the region encoding the putative transit peptide of NOL to the green fluorescent protein (GFP) gene and introduced into the epidermal cells of Allium cepa by particle bombardment
Names used: chlorophyll b reductase; NOL; NON-YELLOW COLORING1; NYC1; NYC1-LIKE

Barry, C. The stay-green revolution: Recent progress in deciphering the mechanisms of chlorophyll degradation in higher plants (2009), Plant Sci., 176, 325-333.
Organisms: Arabidopsis thaliana, Oryza sativa
Substrates and products: chlorophyll b + NADPH -> 7-hydroxymethyl chlorophyll a + NADP+ [Arabidopsis thaliana]; chlorophyll b + NADPH -> 7-hydroxymethyl chlorophyll a + NADP+ (catalyzed by recombinant NOL, whereas NYC1 protein alone shows no activity, but it is required for a functional chlorophyll b reductase) [Oryza sativa]
Activators (+): NYC1 and NO have enhanced expression in senescing tissues [Oryza sativa]
Localisation: plastid (NYC1 protein may have three transmembrane spanning domains. NOL is located on the stromal surface of the thylakoid membrane. NYC1 and NOL interact with one another, forming a functional chlorophyll b reductase complex) [Oryza sativa]
Variants: a double mutant constructed between nyc1 and cao (enzyme for chlorophyll b biosynthesis) fails to display a stay-green phenotype during dark-induced senescence [Arabidopsis thaliana]; nyc1-mutant is a stay-green mutant. The double mutant nyc1/nol only slightly enhances the corresponding single mutant phenotypes [Oryza sativa]
Cloning: positional cloning of nyc1 [Oryza sativa]
Names used: CBR [Oryza sativa]; chlorophyll b reductase [Arabidopsis thaliana, Oryza sativa]; NOL [Oryza sativa]; NON-YELLOW COLORING 1 [Oryza sativa]; NYC1 [Arabidopsis thaliana, Oryza sativa]

Tanaka, R.; Tanaka, A. Chlorophyll cycle regulates the construction and destruction of the light-harvesting complexes (2011), Biochim. Biophys. Acta, 1807, 968-976.
Organisms: Arabidopsis thaliana, Hordeum vulgare, Oryza sativa
Protein: two isoforms of chlorophyll b reductase termed NYC1 and NOL, respectively [Arabidopsis thaliana, Hordeum vulgare, Oryza sativa]
Natural substrates and products: chlorophyllide b + NADPH + H+ -> 7-hydroxychlorophyllide a + NADP+ [Hordeum vulgare, Arabidopsis thaliana, Oryza sativa]
Cofactors: NADPH [Hordeum vulgare, Arabidopsis thaliana, Oryza sativa]
Function: evolution (chlorophyll b reductase belongs to the short-chain dehydrogenase superfamily) [Hordeum vulgare, Arabidopsis thaliana, Oryza sativa]; malfunction (Arabidosis thaliana mutants lacking either NYC1 or NOL are deficient in chlorophyll b reductase activity during leaf senescence. Impairment in the chlorophyll b reduction leads to LHC stabilization during leaf senescence in the rice mutant lacking chlorophyll b reductase) [Arabidopsis thaliana]; malfunction (rice mutants lacking either NYC1 or NOL are deficient in chlorophyll b reductase activity during leaf senescence. Impairment in the chlorophyll b reduction leads to LHC stabilization during leaf senescence in the rice mutant lacking chlorophyll b reductase) [Oryza sativa]; metabolism (three enzymes participating in the chlorophyll cycle, namely, chlorophyllide a oxygenase, chlorophyll b reductase, and 7-hydroxymethylchlorophyll reductase, overview. In the reverse reactions from chlorophyll b to chlorophyll a, the 7-formyl group of chlorophyll b is first reduced to a hydroxyl group by the action of chlorophyll b reductase. The activities of chlorophyll b reductase and7-hydroxymethylchlorophyll reductase are coordinated in their regulation, otherwise, imbalance of those activities may lead to accumulation of the intermediate of the pathway. The conversion of chlorophyll b into chlorophyll a precedes the degradation of LHC during leaf senescence) [Hordeum vulgare, Arabidopsis thaliana, Oryza sativa]; rice mutants lacking either NYC1 or NOL are deficient in chlorophyll b reductase activity during leaf senescence. Recombinant NOL enzyme shows in vitro chlorophyll b reductase activity in the absence of NYC1, it is possible that NOL could function independently of NYC1. It is possible that the heterodimer formation of NYC1 and NOL is necessary only under specific developmental conditions such as leaf senescence [Oryza sativa]; physiological function (when greening seedlings are transferred back to darkness, conversion of chlorophyll b to chlorophyll a occurs, which results in degradation of LHC and an increase in the core antenna complexes) [Hordeum vulgare]
Localisation: membrane (NYC1 isoform has three putative membrane-spanning domains, while NOL does not contain any predictable membrane-spanning domains) [Hordeum vulgare, Arabidopsis thaliana, Oryza sativa]
Names used: chlorophyll b reductase [Hordeum vulgare, Arabidopsis thaliana, Oryza sativa]

Nakajima, S.; Ito, H.; Tanaka, R.; Tanaka, A. Chlorophyll b reductase plays an essential role in maturation and storability of Arabidopsis seeds (2012), Plant Physiol., 160, 261-273.
Organisms: Arabidopsis thaliana
Protein: isozymes NYC1 and NOL, i.e Non-Yellow Coloring1 and Non-Yellow Coloring1-Like , encoded by genes nyc1 and nol, respectively
Function: malfunction (germination rates of mutants rapidly decrease during storage, the non-yellow coloring1 (nyc1)/nyc1-like (nol) mutant seeds fail to germinate after storage for 23 months, whereas 75% of the wild-type seeds germinate after 42 months. Mutations in the chlorophyll degradation enzymes, e.g. in chlorophyll b reductase, result in the stay-green phenotype in leaves, only a nyc1 mutation was accompanied by a stay-green phenotype in Arabidopsis thaliana. Lack of chlorophyll b reductase results in the retention of LHC proteins as well as both chlorophyll a and b that are associated with LHC proteins in leaves. Large amount of LHCII apoproteins accumulated in the nyc1 and nyc1/nol mutants); metabolism (the enzyme is part of the chlorophyll metabolism pathway, overview. Chlorophyll b reductase catalyzes the conversion of chlorophyll b to 7-hydroxymethyl chlorophyll a, which is the first step in chlorophyll b degradation); physiological function (chlorophyll b reductase plays an essential role in maturation and storability of seeds. Both isozymes NYC1 and NOL participate in chlorophyll degradation during seed maturation)
Expression: down-regulated (NYC1 expression is repressed in the abscisic acid-insensitive mutants during embryogenesis)
Localisation: thylakoid membrane
Source tissue: cotyledon; embryo (expression of NYC1 during embryo development and regulation, semiquantitative reverse transcription-PCR analysis, overview); leaf (chlorophyll b is associated with LHC proteins); isozymes NOL and NYC1 are differentially expressed in Arabidopsis during development; seed (innercellular structures of the enzyme wild-type and mutant seeds); seedling
Cloning: genes nyc1 and nol, the NYC1 promoter contains a potential abscisic acid-responsive element, semiquantitative reverse transcription-PCR expression analysis of isozymes
Names used: chlorophyll b reductase; NYC1

Peng, G.; Xie, X.; Jiang, Q.; Song, S.; Xu, C. Chlorophyll a/b binding protein plays a key role in natural and ethylene-induced degreening of Ponkan (Citrus reticulata Blanco) (2013), Sci. Hortic., 160, 37-43.
Organisms: Citrus reticulata, Citrus reticulata Blanco
Expression: up-regulated (Chlorophyll loss in fruit peel is greatly accelerated by postharvest ethylene fumigation, which greatly increases the expression of chlorophyll b reductase NYC and chlorophyllase Chlase. The increase in Chlase and NYC transcript abundance is only related to accelerated chlorophyll degradation in ethylene-induced degreening) [Citrus reticulata]
Source tissue: fruit (during fruit development, no obvious change of chlorophyll b reductase mRNA is found. Chlorophyll loss is greatly accelerated by postharvest ethylene fumigation, and NYC transcript abundance is only related to accelerated chlorophyll degradation in ethylene-induced degreening) [Citrus reticulata]

Jibran, R.; Sullivan, K.L.; Crowhurst, R.; Erridge, Z.A.; Chagne, D.; McLachlan, A.R.; Brummell, D.A.; Dijkwel, P.P.; Hunter, D.A. Staying green postharvest: how three mutations in the Arabidopsis chlorophyll b reductase gene NYC1 delay degreening by distinct mechanisms (2015), J. Exp. Bot., 66, 6849-6862.
Organisms: Arabidopsis thaliana
Protein: NYC1 (Q93ZA0)
Function: physiological function (inflorescence degreening is associated with increased mRNA abundance of NYC1, pheophytin pheophorbide hydrolase and pheophorbide a oxygenase. Mutants of NYC1 show preferential retention of chlorophyll b during dark incubation)
Variants: a mutation producing a termination codon, and a mutation interfering with correct intron splicing both lead to delays in postharvest degreening; P360S (mutation changes the 3D structure of the NADPH binding site, leading to delays in postharvest degreening)
Names used: NON-YELLOW COLORING1; NYC1

Sato, R.; Ito, H.; Tanaka, A. Chlorophyll b degradation by chlorophyll b reductase under high-light conditions (2015), Photosynth. Res., 126, 249-259.
Organisms: Arabidopsis thaliana
Protein: NOL (Q8LEU3), NYC1 (Q93ZA0)
Function: physiological function (isoform NYC1 degrades the chlorophyll b on photosystem II under high-light conditions, thus decreasing the photosystem II content. During high-light treatment, the chlorophyll a/b ratio is stable in the wild-type and plants lacking NYC1-Like (NOL) activity, and the photosystem II content decreases in wiild-type plants. The chlorophyll a/b ratio decreases in the NYC1 and NYC1/NOL deficient plants, and a substantial degree of photosystem II is retained in NYC1/NOL deficient plants after the high-light treatment); physiological function (NOL is not the primary enzyme responsible for degradation. During high-light treatment, the chlorophyll a/b ratio is stable in the wild-type and plants lacking NYC1-Like (NOL) activity, and the photosystem II content decreases in wiild-type plants. The chlorophyll a/b ratio decreases in NYC1/NOL deficient plants, and a substantial degree of photosystem II is retained in NYC1/NOL deficient plants after the high-light treatment)
Localisation: chloroplast
Names used: NOL; NYC1

Jia, T.; Ito, H.; Hu, X.; Tanaka, A. Accumulation of the NON-YELLOW COLORING 1 protein of the chlorophyll cycle requires chlorophyll b in Arabidopsis thaliana (2015), Plant J., 81, 586-596.
Organisms: Arabidopsis thaliana
Protein: NYC1 (Q93ZA0)
Function: physiological function (when the level of chlorophyll b is enhanced by the introduction of a truncated chlorophyllide a oxygenase gene and leaves are incubated in the dark, the amount of NYC1 is greatly increased compared while the amount of NYC1 mRNA is the same as in the wild type. In contrast, NYC1 does not accumulate in the mutant without chlorophyll b. The NYC1 level is related to the energetically uncoupled light-harvesting chlorophyll a/b protein complex)
Localisation: chloroplast
Source tissue: leaf (low abundance of mRNA and protein in green leaves, levels increase in response to dark-induced senescence)
Names used: NYC1

Xu, B.; Li, H.; Li, Y.; Yu, G.; Zhang, J.; Huang, B. Characterization and transcriptional regulation of chlorophyll b reductase gene non-yellow coloring 1 associated with leaf senescence in perennial ryegrass (Lolium perenne L.) (2018), Environ. Exp. Bot., 149, 43-50 .
Organisms: Lolium perenne
Protein: A0A1Q1NIA8 (cv. Pinnacle)
Natural substrates and products: chlorophyllide b + NAD(P)H + H+ <=> 71-hydroxychlorophyllide a + NAD(P)+
Cofactors: the enzyme sequence harbors the TGXXGXXG cofactor binding motif; NAD(P)+; NAD(P)H
Function: evolution (LpNYC1 shares the highest amino acid sequence similarity with BdNYC1 (91.5%) in Brachypodium distachyon, and the lowest with Arabidopsis NYC1 (63.6%). Despite the sequence divergence, the NYC1 orthologues all share the classical chloroplast-localized short-chain dehydrogenase/reductase (SDR) domain with the TGXXGXXG cofactor binding motif and the YXXXK active site for catabolizing Chl b into 7-hydroxymethyl-chl a); malfunction (knocking out the Chl b reductase gene might lead to a stay-green phenotype. Overexpression of LpNYC1 activates leaf senescence in Nicotiana benthamiana and rescues the stay-green trait in the Arabidopsis thaliana nyc1 null mutant); physiological function (chlorophyll (Chl) degradation leads to leaf senescence and adversely affects biomass production of forage grasses and aesthetic appearance of turfgrasses. Transcriptional regulation of chlorophyll b reductase gene non-yellow coloring 1 associated with leaf senescence in perennial ryegrass. Predicted functional roles of LpNYC1 in Chl catabolism in green tissues and in leaf senescence. LpNYC1 catalyzes Chl degradation. Upstream transcription factors from Lolium perenne, LpABI5, LpABF3, and LpEIN3, directly regulating the expression of LpNYC1 in perennial ryegrass during leaf senescence)
Expression: down-regulated (expression of LpNYC1 is suppressed by treatment with AVG (ethylene biosynthesis inhibitor)); up-regulated (expression of LpNYC1 is highly inducible by abscisic acid (ABA) and ethephon (ethylene releasing reagent). Transcription factors LpABI5, LpABF3, and LpEIN3 directly activate the expression of LpNYC1 by binding to its promoter)
Localisation: chloroplast; thylakoid membrane
Source tissue: leaf (expression in leaf sheaths is detectable but is significantly lower than those in expanding and mature leaves. During the progression of natural leaf senescence at 24, 30, and 36 d after leaf emergence, the expression levels of LpNYC1 increase and are approximately 23.1, 38.8, and 148.7times higher than those at the expanding stage (12 d after leaf emergence), respectively); the expression pattern is correlated with the progression of leaf senescence; root (low expression level); stem (low expression level)
Cloning: gene NYC1, cloned using the RACE-PCR method, DNA and amino acid sequence determination and analysis, sequence comparisons and phylogenetic analysis, semiquantitative and quantitative RT-PCR enzyme expression analysis, transient overexpression of LpNYC1 in wild-type Nicotiana benthamiana under control of CaMV 35S promoter and in Arabidopsis thaliana nyc1 null mutant strain AGL1, both via Agrobacterium tumefaciens transfection, recombinant expression of GFP-tagged enzyme NYC1 in Lolium perenne protoplasts
Names used: chlorophyll b reductase; LpNYC1; NON-YELLOW COLORING 1; NYC1

Reyes Jara, A.; Gomez-Lobato, M.; Civello, P.; Martinez, G. Effects of hormonal and physical treatments on the expression of a putative chlorophyll b reductase gene (BoNYC1) during postharvest senescence of broccoli (2019), Postharvest Biol. Technol., 147, 107-112 .
Organisms: Brassica oleracea
Protein: italica group, cv. Avenger
Inhibitors (-): in broccoli, treatments with UV-C can delay Chl degradation, diminish respiration rates and reduce the loss of sugars and proteins during postharvest storage
Function: malfunction (in broccoli, treatments with UV-C can delay Chl degradation, diminish respiration rates and reduce the loss of sugars and proteins during postharvest storage); metabolism (during senescence, chlorophylls are degraded with the purpose of avoiding presence of photoactive molecules. Chlorophyll b must be previously converted to chlorophyll a in order to be catabolized. This reduction process is catalyzed by two enzymes, chlorophyll b reductase (CBR) and hydroxymethyl chlorophyll a reductase (HCAR)); physiological function (chlorophyll molecules (Chl a and Chl b) are located in the thylakoid membranes inside the chloroplasts forming part of the light-harvesting chlorophyll a/b-protein complex of photosystem II (LHCII). During senescence, thylakoid membranes are dismantled and chlorophyll molecules are released and catabolized. Chlorophyll degradation is under strict control because free chlorophyll molecules or their intermediates are photoactive and can generate highly reactive toxic radicals. During senescence, chlorophylls are degraded, therefore chlorophyll b must be previously converted to chlorophyll a in order to be catabolized. This reduction process is catalyzed by two enzymes, chlorophyll b reductase (CBR) and hydroxymethyl chlorophyll a reductase (HCAR). Chlorophyll b degradation is required for the degradation of light-harvesting complex II and thylakoid grana during leaf senescence)
Expression: down-regulated (cytokinins and 1-MCP inhibit developmental increase in BoNYC1 expression. Samples treated with heat show a significant lower relative expression of BoNYC1 in comparison to controls after 72 h but not after 120 h of storage); up-regulated (ethylene, via 2-chloroethylphosphonic acid (ethephon, an ethylene-releasing agent), enhances developmental increase in BoNYC1 expression. Samples treated with visible light show a higher increment of BoNYC1 expression in relation to controls after 72 h but the expression is similar to those of controls after 120 h. Expressions of NYC1 and its homologue, NOL, increase markedly under intense light conditions)
Localisation: chloroplast; thylakoid membrane
Source tissue: branchlet; floret; BoNYC1 expression increases during first days of postharvest, but decreases in advanced senescence stages, simultaneously with chlorophyll degradation. Treatments with cytokinins and 1-MCP delays the increment of BoNYC1 expression whereas ethylene accelerates the process; stem
Variants: analysis of expression of a gene encoding a putative CBR (BoNYC1) during postharvest senescence of broccoli and of effects of postharvest physical treatements, overview
Temperature optimum: 22 °C (in vitro assay at, storage temperature of broccoli)
Cloning: gene NYC1, real-time PCR enzyme expression analysis
Names used: BoNYC1; CBR; chlorophyll b reductase